Type: complex
Organism: Homo sapiens

Curated causal relations that act on it:
- MSH4 (MutS protein homolog 4) is a component of [this complex].
  Evidence (PMID 38348856; Homo sapiens): Msh4 and Msh5, collectively known as MutSγ, form a heterodimer that is structurally and functionally akin to the bacterial DNA mismatch repair factor MutS, which is characterised by its ring-like structure [118]. In vitro, studies demonstrate MutSγ's preference for binding to double Holliday junctions (dHJs), though it generally exhibits high affinity for a variety of DNA repair intermediates [119,120]. This binding is believed to physically entrap two duplexes of double-stranded DNA, thereby stabilising the recombination intermediate. However, super-resolution microscopy data suggest that the Msh4/5 complex may only embrace one dsDNA in the recombination intermediate
- MSH5 (MutS protein homolog 5) is a component of [this complex].
  Evidence (PMID 38348856; Homo sapiens): Msh4 and Msh5, collectively known as MutSγ, form a heterodimer that is structurally and functionally akin to the bacterial DNA mismatch repair factor MutS, which is characterised by its ring-like structure [118]. In vitro, studies demonstrate MutSγ's preference for binding to double Holliday junctions (dHJs), though it generally exhibits high affinity for a variety of DNA repair intermediates [119,120]. This binding is believed to physically entrap two duplexes of double-stranded DNA, thereby stabilising the recombination intermediate. However, super-resolution microscopy data suggest that the Msh4/5 complex may only embrace one dsDNA in the recombination intermediate

Regulated entity: MutSgamma meiotic recombination complex
Identifier: SIGNOR-C653
Members: MSH5, MSH4